Organism: Homo sapiens
Source: UniProt tissue, tissue

Members (4):
GTDC1, HNRNPDL, MTHFD1L, SLFN11

Category: Colon adenocarcinoma